Drug: Davalintide (USAN/INN)
KEGG drug D09600

## Properties
Formula: C152H248N50O49S2
Exact mass: 3621.7893
Mol weight: 3624.04
Type: Peptide
Sequence: Lys Cys Asn Thr Ala Thr Cys Val Leu Gly Arg Leu Ser Gln Glu Leu His Arg Leu Gln Thr Tyr Pro Arg Thr Asn Thr Gly Ser Asn Thr Tyr-NH2 (Disulfide bridge: 2-7)

## Efficacy
Antiobesity, Calcitonin receptor agonist

## Targets
CALCR
CALCRL

## Pathways of the targets
Neuroactive ligand-receptor interaction (hsa04080)
Hormone signaling (hsa04081)

## Classification
Target-based classification of drugs > G Protein-coupled receptors > Secretin receptor family > Calcitonin > CALCR
Target-based classification of drugs > G Protein-coupled receptors > Secretin receptor family > Calcitonin > CALCRL

## Comment
Davalintide is a Amylin mimetic peptide.
Treatment of obesity and obesity-related disorders
Chemical structure group: DG01352

## Cross-references
CAS: 863919-85-1
PubChem: 124490340
